Reaction: palmitoyl-CoA:electron-transfer flavoprotein 2,3-oxidoreductase
KEGG reaction R01279

[Equation]
Palmitoyl-CoA + FAD <=> trans-Hexadec-2-enoyl-CoA + FADH2

[Compounds]
* FAD (C00016, C27H33N9O15P2)
* Palmitoyl-CoA (C00154, C37H66N7O17P3S)
* FADH2 (C01352, C27H35N9O15P2)
* trans-Hexadec-2-enoyl-CoA (C05272, C37H64N7O17P3S)

[Substrate-product pairs]
* Palmitoyl-CoA / trans-Hexadec-2-enoyl-CoA (RC00052)
* FAD / FADH2 (RC00126)

[Pathways]
* Fatty acid degradation (map00071)
* Metabolic pathways (map01100)
* Fatty acid metabolism (map01212)

[Modules]
* beta-Oxidation (M00087)

[Enzymes]
* acyl-CoA oxidase (EC 1.3.3.6)
* and (EC 1.3.8.7)
* 1.3.99.14 cyclohexanone dehydrogenase (EC 1.3.8.8)
* 1.3.99.4 3-oxosteroid 1-dehydrogenase (EC 1.3.8.9)
* (EC 1.3.99.-)

[Orthologs]
* acyl-CoA oxidase (ACOX1_3, POX1, K00232): human ACOX1, ACOX3; budding yeast POX1; Arabidopsis ACX3, ACX6, ACX5, AT3G06690, ACX4, ACX1, ACX2
* acyl-CoA dehydrogenase (ACADM, acd, K00249): human ACADM; Arabidopsis IBR3
* long-chain-acyl-CoA dehydrogenase (ACADL, K00255): human ACADL
* acyl-CoA dehydrogenase (fadE, K06445): E. coli fadE
* very long chain acyl-CoA dehydrogenase (ACADVL, K09479): human ACADVL

[Cross-references]
* RHEA: 30750

[References]
* Campbell JW and Cronan JE Jr. The enigmatic Escherichia coli fadE gene is yafH. J Bacteriol 184:3759-64 (2002) PMID:12057976
